Reaction: ATP + Hydrogencarbonate + Crotonoyl-CoA <-> ADP + Phosphate + Glutaconyl-1-CoA (SABIO-RK)

Zea mays: methylcrotonoyl-CoA carboxylase (EC 6.4.1.4), B6SKB7. Source: Purification and characterization of 3-methylcrotonyl-coenzyme-A carboxylase from leaves of Zea mays (PMID 8161223).
  - Hydrogencarbonate + Crotonoyl-CoA + ATP => ADP + Glutaconyl-1-CoA + Phosphate; tissue leaf; activated by Mg2+; rate law Michaelis-Menten; pH 8, 37 °C; concentration(Mg2+) 0.002 M, concentration(Hydrogencarbonate) 0.005 M, Km(Crotonoyl-CoA) 0.00011 ± 1.2e-05 M, Vmax/Km(Crotonoyl-CoA) 0.05333 l g^-1 s^-1, concentration(ATP) 0.001 M, concentration(Crotonoyl-CoA) 0 to 0.0002 M, Vmax 5.717e-06 mol s^-1 g^-1